Relations of Homo sapiens C1QL1 in Comparative Toxicogenomics Database, through Pathway Commons
Gene-to-gene relations here were derived automatically, often by joining two papers through a shared chemical. They need not mean that one gene acts on the other.

C1QL1 has its expression controlled by TGFB1 [PMID 30165855].
C1QL1 is affected by 17beta-estradiol [PMID 30165855]; 2,2',4,4'-Tetrabromodiphenyl ether [PMID 19095052]; Copper [PMID 31162603]; N(alpha)-methyl-L-tryptophan [PMID 31054353]; Resveratrol [PMID 23557933]; all-trans-retinoic acid [PMID 23724009]; aristolochic acid A [PMID 33212167]; arsenite(3-) [PMID 23974009]; atrazine [PMID 22378314]; benzo[a]pyrene [PMID 17879257, 27901495, 32234424]; chelator [PMID 31162603]; cisplatin [PMID 27392435]; cyclosporin A [PMID 20106945]; ethylparaben [PMID 37690743]; gold molecular entity [PMID 34973136]; lead(0) [PMID 28903495]; paracetamol [PMID 29067470, 33387578]; sodium arsenite [PMID 34032870]; sulforaphane [PMID 31838189]; sunitinib [PMID 31533062]; valproic acid [PMID 23179753, 25979313, 28001369, 29154799].